A compound

## Properties
  Formula: C8H7NO3
  Exact mass: 165.0426
  Mol weight: 165.1461

This compound is 3,4-Dihydroxymandelonitrile.
KEGG compound C03757

## Cross-references
  PubChem: 6516
  NIKKAJI: J2.748.198A
